Caption: Metabolic perturbations of the phenolic biosynthetic pathway in the transgenic tobacco HR clones caused by heterologous gene expression. PAL, phenylalanine ammonia lyase; STS, stilbene synthase; CHS, chalcone synthase; TFC, total flavonoid content; Stilb, total stilbene contents; Inh, amiRNA-CHS expression; TF, AtMYB12 TF expression; In red, activated pathway; In grey, inhibited pathway; Blue box, value of the mathematical correlation between gene expression and/or plant secondary metabolite accumulation; ccP, Pearson correlation coefficient.
Paper: Tailoring tobacco hairy root metabolism for the production of stilbenes. Diego Hidalgo, et al. Sci Rep. 2017;7:17976. PMC5740106, F1
Pathway figure: Metabolic perturbations of the phenolic biosynthetic pathway in the transgenic tobacco HR clones caused by heterologous gene expression
